Pathway figure: Simplified scheme highlighting glycolysis as a biosynthetic hub
Paper: Anticancer Targets in the Glycolytic Metabolism of Tumors: A Comprehensive Review. Paolo E. Porporato, et al. Front Pharmacol. 2011;2:49. PMC3161244, F7

Caption: Simplified scheme highlighting glycolysis as a biosynthetic hub. Enzymes are represented in italicized blue font and their substrates in bold black. Tumor cell proliferation relies on aerobic glycolysis for ATP production and also to redirect carbohydrates toward biosynthetic routes. When allosterically activated by fructose-1,6- bisphosphate (F1,6BP), pyruvate kinase M2 (PKM2) promotes pyruvate (and ATP) synthesis. Pyruvate fuels either the production of lactate (for NAD+ production further supporting glycolytic ATP production), alanine [through the reversible alanine aminotransferase (ALAT) reaction during which a nitrogen group is transferred from glutamate onto pyruvate to yield alanine], and/or it can be used to replenish the tricarboxylic acid (TCA) cycle. The fate of pyruvate is oriented by the activity of pyruvate dehydrogenase kinase 1 (PDK1) repressing pyruvate dehydrogenase (PDH) in the mitochondrion. When PKM2 is off (for example when accumulating alanine allosterically promotes dimer formation), glucose-6-P is directed toward the pentose phosphate pathway (PPP) to yield ribulose-5P (for DNA synthesis) and NADPH (2 molecules per molecule of G6P). In addition to glucose, glutamine is an important source of organic acids for proliferating cells. Glutamine uptake is mediated by glutamine transporters (GLT) and glutaminases present in the cytosol or in the mitochondrion generate glutamate. Glutamate fuels the TCA cycle and is also a nitrogen donor for alanine synthesis (ALAT reaction). Uncoupled mitochondria are major providers of biosynthetic precursors and produce reactive oxygen species (ROS). During cataplerosis, citrate, and isocitrate are exported to fuel lipogenesis, malate is exported and converted into pyruvate for NADPH production by the malic enzyme (ME), and glutamate may serve to regenerate glutamine as a precursor for amino-acid synthesis or to be exchanged against extracellular amino-acids. NADPH, produced either from the PPP or from malate, has two main roles: it is a necessary cofactor for lipogenesis (HMG-CoA reductase step) and it is used as a reductant for the regeneration of glutathione (GSH) from its oxidized disulfide form (GSSG). As an anti-oxidant, GSH detoxifies ROS. Other abbreviations: GLUT, glucose transporter; IDH, isocitrate dehydrogenase; MCT, monocarboxylate transporter.
